Purine and pyrimidine metabolism in Lactococcus lactis
Subsystem of Koduru2022 - Lactococcus lactis subsp. lactis IL1403 (BioModels MODEL2210190010), a genome-scale metabolic model of Lactococcus lactis. It holds 126 reactions and 66 genes.

reaction | equation | compartment | EC | gene rule | PMID
adenylate kinase | AMP + ATP <=> 2 ADP | cytoplasm | 2.7.4.3 | COBRAProtein39 [L140714] | -
adenylate kinase Inorganic triphosphate | AMP + Inorganic_triphosphate <=> ADP + Diphosphate | cytoplasm | 2.7.4.3 | COBRAProtein39 [L140714] | -
carbamoyl phosphate synthase glutamine hydrolysing | 2 ATP + L_Glutamine + H2O + Bicarbonate => 2 ADP + Carbamoyl_phosphate + L_Glutamate + 2 H + Phosphate | cytoplasm | 6.3.5.5 | COBRAProtein117 [L43866] and COBRAProtein116 [L198033] | -
carbamoyl-phosphate synthase | 2 ATP + Bicarbonate + Ammonia => 2 ADP + Carbamoyl_phosphate + H + Phosphate | cytoplasm | 6.3.5.5 | COBRAProtein117 [L43866] and COBRAProtein116 [L198033] | -
Cytosine deaminase | Cytosine + H2O + H => Ammonium + Uracil | cytoplasm | 3.5.4.1 | COBRAProtein34 [L127182] | -
purine nucleoside phosphatase deoxyuridine | Deoxyuridine + Phosphate <=> 2 Deoxy D ribose 1 phosphate + Uracil | cytoplasm | 2.4.2.1 | COBRAProtein201 [L54803] | -
phosphopentomutase deoxyribose | 2 Deoxy D ribose 1 phosphate <=> 2 Deoxy D ribose 5 phosphate | cytoplasm | 5.4.2.7 | COBRAProtein436 [L154925] | -
purine nucleoside phosphorylase Deoxyadenosine | Deoxyadenosine + Phosphate <=> 2 Deoxy D ribose 1 phosphate + Adenine | cytoplasm | 2.4.2.1 | COBRAProtein466 [L156559] | -
purine nucleoside phosphorylase Deoxyguanosine | Deoxyguanosine + Phosphate <=> 2 Deoxy D ribose 1 phosphate + Guanine | cytoplasm | 2.4.2.1 | COBRAProtein466 [L156559] | -
purine nucleoside phosphorylase Deoxyinosine | Deoxyinosine + Phosphate <=> 2 Deoxy D ribose 1 phosphate + Hypoxanthine | cytoplasm | 2.4.2.1 | COBRAProtein466 [L156559] | -
thymidine phosphorylase | Phosphate + Thymidine <=> 2 Deoxy D ribose 1 phosphate + Thymine | cytoplasm | 2.4.2.4 | COBRAProtein468 [L64175] | -
hypoxanthine phosphoribosyltransferase Hypoxanthine | Hypoxanthine + 5 Phospho alpha D ribose 1 diphosphate => IMP + Diphosphate | cytoplasm | 2.4.2.8 | COBRAProtein285 [L160442] or COBRAProtein286 [L25115] | -
adenylosuccinate synthetase | L_Aspartate + GTP + IMP => N6 1 2 Dicarboxyethyl AMP + GDP + 2 H + Phosphate | cytoplasm | 6.3.4.4 | COBRAProtein45 [L12179] | -
adenylosuccinate lyase | N6 1 2 Dicarboxyethyl AMP => AMP + Fumarate | cytoplasm | 4.3.2.2 | COBRAProtein44 [L88187] | -
(S)-dihydroorotate:fumarate oxidoreductase | (S)-Dihydroorotate + Fumarate <=> Orotate + Succinate | cytoplasm | 1.3.98.1 | COBRAProtein186 [L183563] and COBRAProtein185 [L182555] | -
dihydoorotic acid dehydrogenase | (S)-Dihydroorotate + O2 <=> Hydrogen_peroxide + Orotate | cytoplasm | 1.3.3.1 | (COBRAProtein186 [L183563] and COBRAProtein185 [L182555]) or COBRAProtein187 [L192589] or COBRAProtein188 [L56275] | -
orotate phosphoribosyltransferase | Orotidine 5 phosphate + Diphosphate <=> Orotate + 5 Phospho alpha D ribose 1 diphosphate | cytoplasm | 2.4.2.10 | COBRAProtein388 [L80411] | -
dihydoorotic acid dehydrogenase (NAD) | (S)-Dihydroorotate + NAD+ <=> H + Nicotinamide adenine dinucleotide reduced + Orotate | cytoplasm | 1.3.1.14 | COBRAProtein185 [L182555] | -
adenine phosphoribosyltransferase | Adenine + 5 Phospho alpha D ribose 1 diphosphate => AMP + Diphosphate | cytoplasm | 2.4.2.7 | COBRAProtein43 [L22735] | -
glutamine phosphoribosyldiphosphate amidotransferase | L_Glutamine + H2O + 5 Phospho alpha D ribose 1 diphosphate => L_Glutamate + Diphosphate + 5 Phospho beta D ribosylamine | cytoplasm | 2.4.2.14 | COBRAProtein263 [L171350] | -
phosphoribosylglycinamide synthetase | ATP + Glycine + 5 Phospho beta D ribosylamine => ADP + N1 5 Phospho D ribosyl glycinamide + H + Phosphate | cytoplasm | 6.3.4.13 | COBRAProtein440 [L153005] | -
guanine phosphoribosyltransferase | Guanine + 5 Phospho alpha D ribose 1 diphosphate => GMP + Diphosphate | cytoplasm | 2.4.2.8 | COBRAProtein285 [L160442] or COBRAProtein286 [L25115] | -
guanylate kinase GMPATP | ATP + GMP <=> ADP + GDP | cytoplasm | 2.7.4.8 | COBRAProtein250 [L149828] | -
guanylate kinase GMPdATP | dATP + GMP <=> dADP + GDP | cytoplasm | 2.7.4.8 | COBRAProtein250 [L149828] | -
deoxyadenylate kinase | ATP + dAMP <=> ADP + dADP | cytoplasm | 2.7.4.11 | COBRAProtein39 [L140714] | -
dATP uridine 5 phosphotransferase | dATP + Uridine <=> dADP + H + UMP | cytoplasm | - | COBRAProtein36 [L108994] | -
dATP cytidine 5 phosphotransferase | Cytidine + dATP <=> CMP + dADP + H | cytoplasm | - | COBRAProtein36 [L108994] | -
uridylate kinase UMP | ATP + UMP => ADP + UDP | cytoplasm | 2.7.4.9 | COBRAProtein536 [L70624] | -
5'-nucleotidase (UMP) | H2O + UMP => Phosphate + Uridine | cytoplasm | 3.1.3.5 | COBRAProtein544 [L100541] | -
pyrimidine nucleoside phosphorylase uracil | Phosphate + Uridine <=> alpha D Ribose 1 phosphate + Uracil | cytoplasm | - | COBRAProtein201 [L54803] | -
purine nucleoside phosphorylase Adenosine | Adenosine + Phosphate <=> Adenine + alpha D Ribose 1 phosphate | cytoplasm | 2.4.2.1 | COBRAProtein466 [L156559] | -
purine nucleoside phosphorylase Guanosine | Guanosine + Phosphate <=> Guanine + alpha D Ribose 1 phosphate | cytoplasm | 2.4.2.1 | COBRAProtein466 [L156559] | -
purine nucleoside phosphorylase Inosine | Inosine + Phosphate <=> Hypoxanthine + alpha D Ribose 1 phosphate | cytoplasm | 2.4.2.1 | COBRAProtein466 [L156559] | -
purine nucleoside phosphorylase Xanthosine | Phosphate + Xanthosine <=> alpha D Ribose 1 phosphate + Xanthine | cytoplasm | 2.4.2.1 | COBRAProtein466 [L156559] | -
pyrimidine nucleoside phosphorylase cytosine | Cytosine + alpha D Ribose 1 phosphate <=> Cytidine + Phosphate | cytoplasm | 2.4.2.2 | COBRAProtein468 [L64175] | -
cytidine deaminase | Cytidine + H2O + H => Ammonium + Uridine | cytoplasm | 3.5.4.5 | COBRAProtein153 [L62931] | -
uridine kinase ATPUridine | ATP + Uridine => ADP + H + UMP | cytoplasm | 2.7.1.48 | COBRAProtein36 [L108994] | -
UTP uridine 5 phosphotransferase | Uridine + UTP <=> H + UDP + UMP | cytoplasm | - | COBRAProtein36 [L108994] | -
dTTP uridine 5 phosphotransferase | dTTP + Uridine <=> dTDP + H + UMP | cytoplasm | - | COBRAProtein36 [L108994] | -
dTMP kinase | ATP + dTMP <=> ADP + dTDP | cytoplasm | 2.7.4.9 | COBRAProtein199 [L3846] | -
nucleoside diphosphate kinase ATPdTDP | ATP + dTDP <=> ADP + dTTP | cytoplasm | 2.7.4.6 | - | -
Nucleoside triphosphate pyrophosphorylase (dttp) | dTTP + H2O => dTMP + H + Diphosphate | cytoplasm | 3.6.1.19 | COBRAProtein572 [L76848] or COBRAProtein571 [L65733] | -
thymidylate synthase | dUMP + 5 10 Methylenetetrahydrofolate <=> 7 8 Dihydrofolate + dTMP | cytoplasm | 2.1.1.45 | COBRAProtein505 [L182559] | -
5'-nucleotidase (dTMP) | dTMP + H2O => Phosphate + Thymidine | cytoplasm | 3.1.3.5 | COBRAProtein544 [L100541] | -
thymidine kinase ATPthymidine | ATP + Thymidine => ADP + dTMP + H | cytoplasm | 2.7.1.21 | COBRAProtein200 [L184871] | -
thymidine kinase GTPThymidine | GTP + Thymidine => dTMP + GDP + H | cytoplasm | 2.7.1.21 | COBRAProtein200 [L184871] | -
dTTP cytidine 5 phosphotransferase | Cytidine + dTTP <=> CMP + dTDP + H | cytoplasm | - | COBRAProtein36 [L108994] | -
dCTP uridine 5 phosphotransferase | dCTP + Uridine <=> dCDP + H + UMP | cytoplasm | - | COBRAProtein36 [L108994] | -
cytidylate kinase dCMP | ATP + dCMP <=> ADP + dCDP | cytoplasm | 2.7.4.14 | COBRAProtein154 [L143791] | -
dCTP cytidine 5 phosphotransferase | Cytidine + dCTP <=> CMP + dCDP + H | cytoplasm | - | COBRAProtein36 [L108994] | -
dUTP uridine 5 phosphotransferase | dUTP + Uridine <=> dUDP + H + UMP | cytoplasm | - | COBRAProtein36 [L108994] | -
dUTP cytidine 5 phosphotransferase | Cytidine + dUTP <=> CMP + dUDP + H | cytoplasm | - | COBRAProtein36 [L108994] | -
dGTP uridine 5 phosphotransferase | dGTP + Uridine <=> dGDP + H + UMP | cytoplasm | - | COBRAProtein36 [L108994] | -
dGTP cytidine 5 phosphotransferase | Cytidine + dGTP <=> CMP + dGDP + H | cytoplasm | - | COBRAProtein36 [L108994] | -
deoxyguanylate kinase (dGMP:ATP) | ATP + dGMP <=> ADP + dGDP | cytoplasm | 2.7.4.12, 2.7.4.13, 2.7.4.8 | COBRAProtein250 [L149828] | -
uridine kinase GTPUridine | GTP + Uridine => GDP + H + UMP | cytoplasm | 2.7.1.48 | COBRAProtein36 [L108994] | -
uridine kinase ITPUridine | ITP + Uridine => H + IDP + UMP | cytoplasm | 2.7.1.48 | COBRAProtein36 [L108994] | -
pyrimidine nucleosidase (uridine) | H2O + Uridine => D-Ribose + Uracil | cytoplasm | 3.2.2.8 | COBRAProtein606 [L157841] | -
uracil phosphoribosyltransferase | 5 Phospho alpha D ribose 1 diphosphate + Uracil => Diphosphate + UMP | cytoplasm | 2.4.2.9 | COBRAProtein534 [L175538] or COBRAProtein533 [L0227] | -
cytidine kinase ATP | ATP + Cytidine => ADP + CMP + H | cytoplasm | 2.7.1.48 | COBRAProtein36 [L108994] | -
cytidine kinase GTP | Cytidine + GTP => CMP + GDP + H | cytoplasm | 2.7.1.48 | COBRAProtein36 [L108994] | -
cytidine kinase ITP | Cytidine + ITP => CMP + H + IDP | cytoplasm | 2.7.1.48 | COBRAProtein36 [L108994] | -
UTP cytidine 5 phosphotransferase | Cytidine + UTP <=> CMP + H + UDP | cytoplasm | - | COBRAProtein36 [L108994] | -
xanthine phosphoribosyltransferase | 5 Phospho alpha D ribose 1 diphosphate + Xanthine => Diphosphate + Xanthosine 5 phosphate | cytoplasm | 2.4.2.22 | COBRAProtein539 [L159396] | -
GMP synthase glutamine hydrolysing | ATP + L_Glutamine + H2O + Xanthosine 5 phosphate => AMP + L_Glutamate + GMP + 2 H + Diphosphate | cytoplasm | 6.3.5.2 | COBRAProtein277 [L115968] | -
5'-nucleotidase (GMP) | GMP + H2O => Guanosine + Phosphate | cytoplasm | 3.1.3.5 | COBRAProtein544 [L100541] | -
GMP reductase | GMP + 2 H + Nicotinamide adenine dinucleotide phosphate reduced => IMP + NADP+ + Ammonium | cytoplasm | 1.7.1.7 | COBRAProtein654 [L158186] | -
IMP cyclohydrolase | H2O + IMP <=> 5 Formamido 1 5 phospho D ribosyl imidazole 4 carboxamide | cytoplasm | 3.5.4.10 | COBRAProtein56 [L158710] | -
5'-nucleotidase (IMP) | H2O + IMP => Inosine + Phosphate | cytoplasm | 3.1.3.5 | COBRAProtein544 [L100541] | -
IMP dehydrogenase | H2O + IMP + NAD+ => H + Nicotinamide adenine dinucleotide reduced + Xanthosine 5 phosphate | cytoplasm | 1.1.1.205 | COBRAProtein651 [L21264] | -
cytidylate kinase CMP | ATP + CMP <=> ADP + CDP | cytoplasm | 2.7.4.14 | COBRAProtein154 [L143791] | -
ribonucleoside diphosphate reductase CDP | CDP + Reduced_thioredoxin => dCDP + H2O + Oxidized_thioredoxin | cytoplasm | 1.17.4.1 | COBRAProtein476 [L0294] and COBRAProtein477 [L0295] | -
dCMP deaminase (CMP) | CMP + H2O + H => Ammonium + UMP | cytoplasm | 3.5.4.12 | COBRAProtein169 [L155044] | -
dihydroorotase | (S)-Dihydroorotate + H2O <=> N Carbamoyl L aspartate + H | cytoplasm | 3.5.2.3 | COBRAProtein189 [L81189] | -
GTP diphosphokinase | ATP + GTP => AMP + Guanosine 3 diphosphate 5 triphosphate + H | cytoplasm | 2.7.6.5 | COBRAProtein284 [L166082] or COBRAProtein247 [L96605] | -
guanosine 3'-diphosphate 5'-triphosphate 5'-phosphohydrolase | Guanosine 3 diphosphate 5 triphosphate + H2O => H + Phosphate + Guanosine 3',5'-bis(diphosphate) | cytoplasm | 3.6.1.40 | COBRAProtein247 [L96605] | -
guanosine-3',5'-bis(diphosphate) 3'-diphosphatase | H2O + Guanosine 3',5'-bis(diphosphate) => GDP + H + Diphosphate | cytoplasm | 3.1.7.2 | COBRAProtein634 [L0213] | -
nucleoside diphosphate kinase ATPUDP | ATP + UDP <=> ADP + UTP | cytoplasm | 2.7.4.6 | - | -
CTP synthase NH3 | ATP + Ammonium + UTP => ADP + CTP + 2 H + Phosphate | cytoplasm | 6.3.4.2 | COBRAProtein146 [L88252] | -
ribonucleoside triphosphate reductase CTP | CTP + Reduced_thioredoxin => dCTP + H2O + Oxidized_thioredoxin | cytoplasm | 1.17.4.2 | COBRAProtein478 [L4702] or COBRAProtein479 [L70400] | -
Nucleoside triphosphate pyrophosphorylase (dctp) | dCTP + H2O => dCMP + H + Diphosphate | cytoplasm | 3.6.1.19 | COBRAProtein572 [L76848] or COBRAProtein571 [L65733] | -
deoxycytidine kinase | ATP + Deoxycytidine <=> ADP + dCMP + H | cytoplasm | 2.7.1.74 | COBRAProtein36 [L108994] | -
dCMP deaminase | dCMP + H2O => dUMP + Ammonia | cytoplasm | 3.5.4.12 | COBRAProtein169 [L155044] | -
uridylate kinase dUMP | ATP + dUMP => ADP + dUDP | cytoplasm | 2.7.4.9 | COBRAProtein536 [L70624] | -
2'-Deoxyuridine 5'-monophosphate phosphohydrolase | dUMP + H2O => Deoxyuridine + Phosphate | cytoplasm | 3.1.3.5 | COBRAProtein549 [L196207a] | -
deoxyuridine kinase ATPDeoxyuridine | ATP + Deoxyuridine => ADP + dUMP + H | cytoplasm | 2.7.1.21 | COBRAProtein200 [L184871] | -
2'-Deoxycytidine 5'-monophosphate phosphohydrolase | dCMP + H2O => Deoxycytidine + Phosphate | cytoplasm | 3.1.3.5 | COBRAProtein549 [L196207a] | -
cytidine deaminase | Deoxycytidine + H2O + H => Deoxyuridine + Ammonium | cytoplasm | 3.5.4.5 | COBRAProtein153 [L62931] | -
Nucleoside triphosphate pyrophosphorylase (ctp) | CTP + H2O => CMP + H + Diphosphate | cytoplasm | 3.6.1.19 | COBRAProtein572 [L76848] or COBRAProtein571 [L65733] | -
nucleoside-triphosphatase (CTP) | CTP + H2O => CDP + H + Phosphate | cytoplasm | 3.6.1.15 | COBRAProtein603 [L148976] | -
CTP synthase glutamine | ATP + L_Glutamine + H2O + UTP => ADP + CTP + L_Glutamate + 2 H + Phosphate | cytoplasm | 6.3.4.2 | COBRAProtein146 [L88252] | -
ribonucleoside triphosphate reductase UTP | Reduced_thioredoxin + UTP => dUTP + H2O + Oxidized_thioredoxin | cytoplasm | 1.17.4.2 | COBRAProtein478 [L4702] or COBRAProtein479 [L70400] | -
dUTP diphosphatase | dUTP + H2O => dUMP + H + Diphosphate | cytoplasm | 3.6.1.23 | COBRAProtein649 [L181168] or COBRAProtein650 [L58858] | -
Nucleoside triphosphate pyrophosphorylase (utp) | H2O + UTP => H + Diphosphate + UMP | cytoplasm | 3.6.1.19 | COBRAProtein572 [L76848] or COBRAProtein571 [L65733] | -
phosphoribosylformylglycinamidine synthase | ATP + N2 Formyl N1 5 phospho D ribosyl glycinamide + L_Glutamine + H2O => ADP + 2 Formamido N1 5 phospho D ribosyl acetamidine + L_Glutamate + 2 H + Phosphate | cytoplasm | 6.3.5.3 | COBRAProtein446 [L177031] and COBRAProtein445 [L176360] and COBRAProtein444 [L173921] | -
phosphoribosylaminoimidazole synthetase | ATP + 2 Formamido N1 5 phospho D ribosyl acetamidine => ADP + 5 amino 1 5 phospho D ribosyl imidazole + H + Phosphate | cytoplasm | 6.3.3.1 | COBRAProtein441 [L165202] | -
5-amino-1-(5-phospho-D-ribosyl)imidazole:carbon-dioxide ligase (ADP-forming) | 5 amino 1 5 phospho D ribosyl imidazole + ATP + Bicarbonate => 5-phosphoribosyl-5-carboxyaminoimidazole + ADP + 2 H + Phosphate | cytoplasm | 6.3.4.18 | COBRAProtein57 [L151330] | -
5-carboxyamino-1-(5-phospho-D-ribosyl)imidazole carboxymutase | 5-phosphoribosyl-5-carboxyaminoimidazole => 5 amino 1 5 phospho D ribosyl imidazole 4 carboxylate | cytoplasm | 5.4.99.18 | COBRAProtein58 [L152487] | -
phosphoribosylaminoimidazole carboxylase | 5 amino 1 5 phospho D ribosyl imidazole + CO2 <=> 5 amino 1 5 phospho D ribosyl imidazole 4 carboxylate + H | cytoplasm | 4.1.1.21 | COBRAProtein58 [L152487] and COBRAProtein57 [L151330] | -
phosphoribosylaminoimidazolesuccinocarboxamide synthase | 5 amino 1 5 phospho D ribosyl imidazole 4 carboxylate + L_Aspartate + ATP <=> S 2 5 Amino 1 5 phospho D ribosyl imidazole 4 carboxamidosuccinate + ADP + H + Phosphate | cytoplasm | 6.3.2.6 | COBRAProtein443 [L177350] | -
adenylosuccinate lyase | S 2 5 Amino 1 5 phospho D ribosyl imidazole 4 carboxamidosuccinate => 5 Amino 1 5 Phospho D ribosyl imidazole 4 carboxamide + Fumarate | cytoplasm | 4.3.2.2 | COBRAProtein44 [L88187] | -
ribonucleoside diphosphate reductase ADP | ADP + Reduced_thioredoxin => dADP + H2O + Oxidized_thioredoxin | cytoplasm | 1.17.4.1 | COBRAProtein476 [L0294] and COBRAProtein477 [L0295] | -
ribonucleoside diphosphate reductase GDP | GDP + Reduced_thioredoxin => dGDP + H2O + Oxidized_thioredoxin | cytoplasm | 1.17.4.1 | COBRAProtein476 [L0294] and COBRAProtein477 [L0295] | -
ribonucleoside diphosphate reductase UDP | Reduced_thioredoxin + UDP => dUDP + H2O + Oxidized_thioredoxin | cytoplasm | 1.17.4.1 | COBRAProtein476 [L0294] and COBRAProtein477 [L0295] | -
ribonucleoside triphosphate reductase ATP | ATP + Reduced_thioredoxin => dATP + H2O + Oxidized_thioredoxin | cytoplasm | 1.17.4.2 | COBRAProtein478 [L4702] or COBRAProtein479 [L70400] | -
Nucleoside triphosphate pyrophosphorylase (datp) | dATP + H2O => dAMP + H + Diphosphate | cytoplasm | 3.6.1.19 | COBRAProtein572 [L76848] or COBRAProtein571 [L65733] | -
2'-Deoxyadenosine 5'-monophosphate phosphohydrolase | dAMP + H2O => Deoxyadenosine + Phosphate | cytoplasm | 3.1.3.5 | COBRAProtein549 [L196207a] | -
Deoxyadenosine deaminase | Deoxyadenosine + H2O + H => Deoxyinosine + Ammonium | cytoplasm | 3.5.4.4 | COBRAProtein35 [L87453] | -
deoxyinosine kinase | ATP + Deoxyinosine => ADP + dIMP | cytoplasm | 2.7.1.76 | COBRAProtein156 [L93481] | -
2'-Deoxyinosine-5'-triphosphate pyrophosphohydrolase | dITP + H2O <=> dIMP + Diphosphate | cytoplasm | 3.6.1.-, 3.6.1.66 | COBRAProtein572 [L76848] | -
deoxyadenosine kinase | ATP + Deoxyadenosine => ADP + dAMP + H | cytoplasm | 2.7.1.76 | COBRAProtein155 [L169971] or COBRAProtein156 [L93481] | -
ribonucleoside triphosphate reductase GTP | GTP + Reduced_thioredoxin => dGTP + H2O + Oxidized_thioredoxin | cytoplasm | 1.17.4.2 | COBRAProtein478 [L4702] or COBRAProtein479 [L70400] | -
5'-nucleotidase (AMP) | AMP + H2O => Adenosine + Phosphate | cytoplasm | 3.1.3.5 | COBRAProtein544 [L100541] | -
Adenosine deaminase | Adenosine + H2O + H => Inosine + Ammonium | cytoplasm | 3.5.4.4 | COBRAProtein34 [L127182] or COBRAProtein35 [L87453] | -
5'-nucleotidase (CMP) | CMP + H2O => Cytidine + Phosphate | cytoplasm | 3.1.3.5 | COBRAProtein544 [L100541] | -
GTP hydrolase | GTP + H2O => GDP + H + Phosphate | cytoplasm | 3.6.1.15 | COBRAProtein565 [L0160] or COBRAProtein566 [L0371] | -
Nucleoside triphosphate pyrophosphorylase (gtp) | GTP + H2O => GMP + H + Diphosphate | cytoplasm | 3.6.1.19 | COBRAProtein572 [L76848] or COBRAProtein571 [L65733] | -
Nucleoside triphosphate pyrophosphorylase (atp) | ATP + H2O => AMP + H + Diphosphate | cytoplasm | 3.6.1.19 | COBRAProtein572 [L76848] or COBRAProtein571 [L65733] | -
Nucleoside triphosphate pyrophosphorylase (itp) | H2O + ITP => H + IMP + Diphosphate | cytoplasm | 3.6.1.19 | COBRAProtein572 [L76848] or COBRAProtein571 [L65733] | -
nucleoside-triphosphatase (ITP) | H2O + ITP => H + IDP + Phosphate | cytoplasm | 3.6.1.15 | COBRAProtein603 [L148976] | -
nucleoside-triphosphatase (dITP) | dITP + H2O => DIDP; 2'-deoxyinosine-5'-diphosphate(3-) + H + Phosphate | cytoplasm | 3.6.1.15 | COBRAProtein603 [L148976] | -
GDP diphosphokinase | ATP + GDP => AMP + Guanosine 3',5'-bis(diphosphate) | cytoplasm | 2.7.6.5 | COBRAProtein634 [L0213] | -
Nucleoside triphosphate pyrophosphorylase (xtp) | H2O + XTP => H + Diphosphate + Xanthosine 5 phosphate | cytoplasm | 3.6.1.-, 3.6.1.66 | COBRAProtein572 [L76848] | -
orotidine-5'-phosphate decarboxylase | H + Orotidine 5 phosphate => CO2 + UMP | cytoplasm | 4.1.1.23 | COBRAProtein655 [L181692] | -
deoxyguanosine kinase | ATP + Deoxyguanosine => ADP + dGMP + H | cytoplasm | 2.7.1.77 | COBRAProtein156 [L93481] or COBRAProtein155 [L169971] | -
2'-Deoxyguanosine 5'-monophosphate phosphohydrolase | dGMP + H2O => Deoxyguanosine + Phosphate | cytoplasm | 3.1.3.5 | COBRAProtein549 [L196207a] | -